MNXR181806: aldehyde dehydrogenase [NAD(P)+]

Reaction: 15-tetracosenal + NADP(+) + H2O = tetracosanoate + NADPH
Not balanced or not checked.
EC numbers: 1.2.1.5 (aldehyde dehydrogenase [NAD(P)(+)])

The same reaction in each source database:
- ModelSEED rxn36489 (aldehyde dehydrogenase [NAD(P)+]; ALDEHYDE-DEHYDROGENASE-NADORNOP+-RXN.c.metaexp.CPD-14267_NADP_NADPH_TETRACOSANOATE; ALDH; aldehyde:NAD(P)+ oxidoreductase): H2O + NADP + (15Z)-tetracos-15-enal = NADPH + tetracosanoate
